3,8-dihydroxy-6H-dibenzo(b,d)pyran-6-one
Homo sapiens, Comparative Toxicogenomics Database, MeSH C026423

3,8-dihydroxy-6H-dibenzo(b,d)pyran-6-one results in increased expression of protein:
- CDKN1A, TP53 (PMID 32179165)
- PPARG (PMID 23811531)

3,8-dihydroxy-6H-dibenzo(b,d)pyran-6-one results in increased activity of protein:
- CASP3 (PMID 23811531)
- GAL (PMID 32179165)

3,8-dihydroxy-6H-dibenzo(b,d)pyran-6-one results in decreased expression of mRNA:
- JUN, MAP3K1 (PMID 23811531)

3,8-dihydroxy-6H-dibenzo(b,d)pyran-6-one results in decreased expression of protein modified form:
- JUN (PMID 23811531)

3,8-dihydroxy-6H-dibenzo(b,d)pyran-6-one results in decreased expression of protein:
- MAP3K1 (PMID 23811531)

3,8-dihydroxy-6H-dibenzo(b,d)pyran-6-one results in increased expression of mRNA:
- MAPK11 (PMID 23811531)

Interactions in context:
- 3,8-dihydroxy-6H-dibenzo(b,d)pyran-6-one binds to and affects the activity of ESR1 protein (PMID 16506809)
- 3,8-dihydroxy-6H-dibenzo(b,d)pyran-6-one binds to and affects the activity of ESR2 protein (PMID 16506809)

Effects on cell and tissue processes:
- 3,8-dihydroxy-6H-dibenzo(b,d)pyran-6-one results in decreased cell population proliferation, in HCT116 Cells (PMID 32179165)
- 3,8-dihydroxy-6H-dibenzo(b,d)pyran-6-one results in decreased cell population proliferation, in Caco-2 Cells (PMID 32179165)
- 3,8-dihydroxy-6H-dibenzo(b,d)pyran-6-one results in decreased cell population proliferation, in HT29 Cells (PMID 32179165)
- [3,8-dihydroxy-6H-dibenzo(b,d)pyran-6-one results in increased negative regulation of mitotic cell cycle] which results in decreased G0 to G1 transition, in HCT116 Cells (PMID 32179165)
- [3,8-dihydroxy-6H-dibenzo(b,d)pyran-6-one results in increased negative regulation of mitotic cell cycle] which results in increased G2/M transition of mitotic cell cycle, in HCT116 Cells (PMID 32179165)
- [3,8-dihydroxy-6H-dibenzo(b,d)pyran-6-one results in increased negative regulation of mitotic cell cycle] which results in increased G2/M transition of mitotic cell cycle, in Caco-2 Cells (PMID 32179165)
- [3,8-dihydroxy-6H-dibenzo(b,d)pyran-6-one results in increased negative regulation of mitotic cell cycle] which results in decreased mitotic S phase, in HCT116 Cells (PMID 32179165)
- 3,8-dihydroxy-6H-dibenzo(b,d)pyran-6-one affects negative regulation of cell population proliferation, in Urinary Bladder, Cell Line, Tumor (PMID 23811531)
- [3,8-dihydroxy-6H-dibenzo(b,d)pyran-6-one results in increased activity of CASP3 protein] which affects negative regulation of cell population proliferation, in Urinary Bladder, Cell Line, Tumor (PMID 23811531)
- 3,8-dihydroxy-6H-dibenzo(b,d)pyran-6-one affects negative regulation of cellular response to oxidative stress, in Urinary Bladder, Cell Line, Tumor (PMID 23811531)
- 3,8-dihydroxy-6H-dibenzo(b,d)pyran-6-one results in increased negative regulation of mitotic cell cycle, in HCT116 Cells (PMID 32179165)
- 3,8-dihydroxy-6H-dibenzo(b,d)pyran-6-one results in increased negative regulation of mitotic cell cycle, in Caco-2 Cells (PMID 32179165)
- 3,8-dihydroxy-6H-dibenzo(b,d)pyran-6-one affects negative regulation of reactive oxygen species metabolic process, in Urinary Bladder, Cell Line, Tumor (PMID 23811531)
- 3,8-dihydroxy-6H-dibenzo(b,d)pyran-6-one affects positive regulation of apoptotic process, in Urinary Bladder, Cell Line, Tumor (PMID 23811531)
- 3,8-dihydroxy-6H-dibenzo(b,d)pyran-6-one affects positive regulation of superoxide dismutase activity, in Urinary Bladder, Cell Line, Tumor (PMID 23811531)
